Reaction: malonyl-CoA + 3 H(+) + octadecanoate + 2 NADPH = CO2 + eicosanoate + 2 NADP(+) + CoA + H2O
Mass and charge balanced.
Compounds:
- malonyl-CoA (MNXM1106093; chebi:57384), C24H33N7O19P3S, charge -5, SMILES CC(C)(COP(=O)([O-])OP(=O)([O-])OC[C@H]1O[C@@H](N2C=NC3=C2N=CN=C3N)[C@H](O)[C@@H]1OP(=O)([O-])[O-])[C@@H](O)C(=O)NCCC(=O)NCCSC(=O)CC(=O)[O-]
- H(+) (MNXM1; mnx:PROTON), H, charge 1, SMILES [H+]
- octadecanoate (MNXM236; chebi:25629), C18H35O2, charge -1, SMILES CCCCCCCCCCCCCCCCCC(=O)[O-]
- NADPH (MNXM738702; chebi:57783), C21H26N7O17P3, charge -4, SMILES NC(=O)C1=CN([C@@H]2O[C@H](COP(=O)([O-])OP(=O)([O-])OC[C@H]3O[C@@H](N4C=NC5=C4N=CN=C5N)[C@H](OP(=O)([O-])[O-])[C@@H]3O)[C@@H](O)[C@H]2O)C=CC1
- CO2 (MNXM13; chebi:16526), CO2, charge 0, SMILES O=C=O
- eicosanoate (MNXM2976; chebi:32360), C20H39O2, charge -1, SMILES CCCCCCCCCCCCCCCCCCCC(=O)[O-]
- NADP(+) (MNXM5; chebi:58349), C21H25N7O17P3, charge -3, SMILES NC(=O)C1=CC=C[N+]([C@@H]2O[C@H](COP(=O)([O-])OP(=O)([O-])OC[C@H]3O[C@@H](N4C=NC5=C4N=CN=C5N)[C@H](OP(=O)([O-])[O-])[C@@H]3O)[C@@H](O)[C@H]2O)=C1
- CoA (MNXM727276; chebi:57287), C21H32N7O16P3S, charge -4, SMILES CC(C)(COP(=O)([O-])OP(=O)([O-])OC[C@H]1O[C@@H](N2C=NC3=C2N=CN=C3N)[C@H](O)[C@@H]1OP(=O)([O-])[O-])[C@@H](O)C(=O)NCCC(=O)NCCS
- H2O (WATER; mnx:WATER), H2O, charge 0, SMILES [H]O[H]

The same reaction in each source database:
- BiGG: CO2 CO2 + Coenzyme A + H2O H2O + 2 Nicotinamide adenine dinucleotide phosphate + Arachidic acid = 3 H+ + Malonyl CoA C24H33N7O19P3S + 2 Nicotinamide adenine dinucleotide phosphate - reduced + Octadecanoate (n-C18:0)
- ModelSEED: 2 NADPH + 3 H+ + Malonyl-CoA + ocdca = H2O + 2 NADP + CoA + CO2 + Arachidic acid

Names: fatty acid synthase (n-C20:0); FAS200

Source identifiers: BiGG FAS200, ModelSEED rxn10647
MetaNetX MNXR191065
